Pathway figure: Molecular network identified using the “Interaction search” algorithm in KeyMolnet
Paper: DJ-1 is indispensable for the S-nitrosylation of Parkin, which maintains function of mitochondria. Kentaro Ozawa, et al. Sci Rep. 2020;10:4377. PMC7062835, F1
Candidate Homo sapiens genes, from OCR of the figure and alias matching: TUBB, GNB1, GNB2, MAPRE3, HPCA, MAPK3, APC, PEA15, GRK2, PID1, ALB, CKB, MAPK1, MAPK10, SNCA, NAPB, AK1, MYC, PARK7, TP53, GPD2, TRA, RHOA, PRKCA, JUP, PDHB

Caption: Molecular network identified using the “Interaction search” algorithm in KeyMolnet. Molecules with terms in red, blue, or green text represent proteins with increased, decreased, or both increased and decreased spots, respectively, in samples from DJ-1−/− mice compared with samples from wild-type mice. The terms in black text represent molecules related to differentially expressed proteins in DJ-1−/− mice based on the “Interaction search” algorithm in KeyMolnet. The green background represents molecules related to the glycolytic pathway, creatine pathway, and TCA cycle. The pink background represents molecules related to PD. The gray background represents other molecules. Molecules surrounded by an ellipse, triangle, or square represent proteins, protein complexes, or small molecules, respectively. The solid and dotted lines represent active and inactive interactions, respectively, between end molecules. The protein abbreviations represent the gene names summarized in Supplemental Table , and those of other molecules correspond to those in KeyMolnet.
